myo-inositol biosynthesis (MetaCyc pathway)

3 reactions in ModelSEED biochemistry, ordered through shared intermediates.

1. D-glucose-6-phosphate => Inositol 3-phosphate
  1D-myo-inositol-3-phosphate lyase (isomerizing), rxn05072; EC 5.5.1.4
2. H2O + Inositol 3-phosphate => Phosphate + L-Inositol
  1D-myo-Inositol 3-phosphate phosphohydrolase, rxn00883; EC 3.1.3.25; dG'0 -5.0 +/- 0.4 kcal/mol (eQuilibrator)
3. alpha-D-Glucose 6-phosphate => Inositol 3-phosphate
  1D-myo-inositol-3-phosphate lyase (isomerizing), rxn15668; EC 5.5.1.4

Classes: Cyclitol Biosynthesis; Sugar Alcohol Biosynthesis; Sugar Derivative Biosynthesis; Secondary Metabolite Biosynthesis